Ortholog: GON-4-like protein
KEGG ortholog K23804
Symbol: GON4L

Diseases:
  Li-Takada-Miyake syndrome (H02959)

Functional classification:
  KEGG Orthology (KO) > Brite Hierarchies > Protein families: genetic information processing > Transcription factors
  Transcription factors > Eukaryotic type > Other transcription factors > Others

Genes in model organisms:
  Homo sapiens (human): GON4L
  Mus musculus (house mouse): Gon4l
  Drosophila melanogaster (fruit fly): mute
  Caenorhabditis elegans (nematode): gon-4
  Rattus norvegicus (rat): Gon4l
  Danio rerio (zebrafish): gon4lb, gon4la

References:
  Ohtomo T et al. Molecular cloning of a structural homolog of YY1AP, a coactivator of the multifunctional transcription factor YY1. Amino Acids 33:645-52 (2007) PMID:17297563
